perfluorooctane sulfonic acid
Macrophthalmus japonicus, Comparative Toxicogenomics Database, MeSH C076994

Perfluorooctane sulfonic acid results in increased expression of mRNA:
- MAPK14 (PMID 32825142)
